V-type proton ATPase catalytic subunit A (TFP1, YDL185W, UniProt P17255); also called V-ATPase subunit A, Vacuolar proton pump subunit A, Endonuclease PI-SceI, Sce VMA intein, VMA1-derived endonuclease, VDE

Organism: Saccharomyces cerevisiae S288C
EC: 7.1.2.2, 3.1.-.-
Location: Endomembrane system. Vacuole membrane (Probable).
General function: Involved in ATP binding
Specific function: PI-SceI is an endonuclease that can cleave at a site present in a VMA1 allele that lacks the derived endonuclease segment of the open reading frame; cleavage at this site only occurs during meiosis and initiates "homing", a genetic event that converts a VMA1 allele lacking VDE into one that contains it

Pathways:
Oxidative phosphorylation (PW002461); Methane metabolism (ec00680); Oxidative phosphorylation (ec00190)

Metabolites:
Adenosine triphosphate; hydron; phosphate; ADP

Gene Ontology:
Component: proton-transporting two-sector ATPase complex, catalytic domain; proton-transporting two-sector ATPase complex; macromolecular complex; protein complex
Function: transmembrane transporter activity; DNA binding; cation transmembrane transporter activity; inorganic cation transmembrane transporter activity; hydrolase activity; endonuclease activity; substrate-specific transmembrane transporter activity; proton-transporting ATPase activity, rotational mechanism; ion transmembrane transporter activity; monovalent inorganic cation transmembrane transporter activity; hydrolase activity, acting on ester bonds; hydrogen ion transmembrane transporter activity; hydrolase activity, acting on acid anhydrides; hydrogen ion transporting ATP synthase activity, rotational mechanism; hydrolase activity, acting on acid anhydrides, catalyzing transmembrane movement of substances; binding; nucleoside binding; purine nucleoside binding; adenyl nucleotide binding; adenyl ribonucleotide binding; ATP binding; nucleic acid binding; catalytic activity; transporter activity; nuclease activity
Process: macromolecule metabolic process; ATP metabolic process; nitrogen compound metabolic process; hydrogen transport; establishment of localization; cellular nitrogen compound metabolic process; proton transport; transport; nucleobase, nucleoside, nucleotide and nucleic acid metabolic process; nucleobase, nucleoside and nucleotide metabolic process; nucleoside phosphate metabolic process; nucleotide metabolic process; purine nucleotide metabolic process; purine nucleotide biosynthetic process; intein-mediated protein splicing; purine nucleoside triphosphate biosynthetic process; protein metabolic process; protein maturation; purine ribonucleoside triphosphate biosynthetic process; protein processing; ATP biosynthetic process; protein splicing; ATP synthesis coupled proton transport; purine nucleoside triphosphate metabolic process; purine ribonucleoside triphosphate metabolic process; metabolic process

References:
PMID 2139027, PMID 8533471, PMID 9169867, PMID 1656215, PMID 11884132, PMID 2905423, PMID 2146742, PMID 1417861, PMID 8508780, PMID 1534148, PMID 11283612, PMID 14562095, PMID 14562106, PMID 15335920, PMID 15665377, PMID 17287358, PMID 18407956, PMID 9160747, PMID 10644733, PMID 10828056, PMID 12235380